ADRA1A-CXCR2 complex
Homo sapiens, CORUM

The alpha(1A)-adrenoceptor (alpha1A-AR) and CXC chemokine receptor 2 (CXCR2) are both expressed in areas such as the stromal smooth muscle layer of the prostate. Bioluminescence resonance energy transfer studies with both receptors tagged suggest that alpha1A-AR-CXCR2 heteromerization occurs constitutively and is not modulated by ligand (PMID: 22371491).

Functions: G protein-coupled receptor signaling pathway; regulation of blood pressure; chemokine-mediated signaling pathway; adenylate cyclase-activating adrenergic receptor signaling pathway
Drugs: Terazosin is a selective alpha1AR antagonist, and SB265610 has recently been characterized as a cell-permeable selective allosteric inverse agonist of CXCR2 believed to bind to the intracellular C-terminal tail. Studies in human embryonic kidney 293 cells have identified norepinephrine-dependent beta-arrestin recruitment that was in turn dependent upon co-expression of alpha1A-AR with CXCR2. This norepinephrine-dependent beta-arrestin recruitment was inhibited not only by the alpha1-AR antagonist Terazosin but also by the CXCR2-specific allosteric inverse agonist SB265610. Labetalol, which is marketed for hypertension as a nonselective beta-adrenoceptor antagonist with alpha1-AR antagonist properties, was identified as a heteromer-specific-biased agonist exhibiting partial agonism for inositol phosphate production but essentially full agonism for beta-arrestin recruitment at the alpha1A-AR-CXCR2 heteromer (PMID: 22371491).
Cell line: HEK293 cells
Purification: bioluminescence resonance energy transfer
Reference: PMID 22371491

Subunits (2):
- ADRA1A (adrenoceptor alpha 1A): Alpha-1A adrenergic receptor
- CXCR2 (C-X-C motif chemokine receptor 2): C-X-C chemokine receptor type 2
